LBX2 (Homo sapiens): relations recorded in Comparative Toxicogenomics Database
This database curates links between chemicals and genes. Its gene-to-gene pairs are inferred by rule, often only because both genes are linked to the same chemical, so the cited papers may not show a direct effect.

LBX2 has its expression controlled by LBX2-AS1 [PMID 33656867].
LBX2 is affected by CGP 52608 [PMID 28238834]; N(alpha)-methyl-L-tryptophan [PMID 31054353]; Resveratrol [PMID 23557933]; amosite asbestos [PMID 29626692]; aristolochic acid A [PMID 33212167]; benzo[a]pyrene [PMID 27901495]; copper(II) sulfate [PMID 19549813]; crocidolite asbestos [PMID 29626692]; leflunomide [PMID 28988120]; niclosamide [PMID 36318118]; urethane [PMID 28818685].
LBX2 is in a complex with RORA.